Gm10002 (MGI:MGI:3642882)
Organism: Mus musculus
Type: Gene Ontology causal activity model

Annotated activities:
- Gm10002 acts causally upstream of or within response to bacterium [expression pattern: PMID 23012479]